MNXR196237: R09234

Reaction: nitrite (MNXM107) + 2-Hydroxy-5-methylquinone (MNXM1370745) + H(+) (MNXM1) + NADP(+) (MNXM5) + H2O (WATER) = 4-methyl-5-nitrocatechol (MNXM6897) + O2 (MNXM735438) + NADPH (MNXM738702)
Mass and charge balanced.
Compounds:
- nitrite (MNXM107; chebi:16301), NO2, charge -1, SMILES O=N[O-]
- 2-Hydroxy-5-methylquinone (MNXM1370745; seedM:cpd19582), C7H5O3, charge -1, SMILES CC1=CC(=O)C(=O)[CH-]C1=O
- H(+) (MNXM1; mnx:PROTON), H, charge 1, SMILES [H+]
- NADP(+) (MNXM5; chebi:58349), C21H25N7O17P3, charge -3, SMILES NC(=O)C1=CC=C[N+]([C@@H]2O[C@H](COP(=O)([O-])OP(=O)([O-])OC[C@H]3O[C@@H](N4C=NC5=C4N=CN=C5N)[C@H](OP(=O)([O-])[O-])[C@@H]3O)[C@@H](O)[C@H]2O)=C1
- H2O (WATER; mnx:WATER), H2O, charge 0, SMILES [H]O[H]
- 4-methyl-5-nitrocatechol (MNXM6897; chebi:81666), C7H7NO4, charge 0, SMILES CC1=C([N+](=O)[O-])C=C(O)C(O)=C1
- O2 (MNXM735438; chebi:15379), O2, charge 0, SMILES O=O
- NADPH (MNXM738702; chebi:57783), C21H26N7O17P3, charge -4, SMILES NC(=O)C1=CN([C@@H]2O[C@H](COP(=O)([O-])OP(=O)([O-])OC[C@H]3O[C@@H](N4C=NC5=C4N=CN=C5N)[C@H](OP(=O)([O-])[O-])[C@@H]3O)[C@@H](O)[C@H]2O)C=CC1
EC numbers: 1.13.12.-

The same reaction in each source database:
- ModelSEED rxn16096 (R09234): NADPH + O2 + 4-Methyl-5-nitrocatechol = H2O + NADP + Nitrite + 2-Hydroxy-5-methylquinone
